FOXJ3: pathway-derived functional interactions
Reactome functional interaction network. Organism: Homo sapiens.

- FOXJ3 is acted on by [expression control] EGR1, PAX5.